# GTPase, Type 1 (Transporter Classification Database)

This superfamily includes GTPases of TC Families 8.A.92 and 8.A.248, but not the GTPase of family 1.X.1. Individual members of other families also have this domain: 9.A.3, 9.A.50, 9.A.60, 9.A.63, and 9.A.70.
8.A.92 - The G-Protein αβγ Complex (GPC) Family
8.A.248 - The Ras-related Rab GTPase (RrRG) Family